Pathway figure: KEGG Apoptosis pathway
Paper: Modelling human protein interaction networks as metric spaces has potential in disease research and drug target discovery. Emad Fadhal, et al. BMC Syst Biol. 2014;8:68-68. PMC4088370, Figure 4
Candidate Homo sapiens genes, from OCR of the figure and alias matching: LAP, FADD, TRADD, TRAF2, BID, NGF

Caption: KEGG Apoptosis pathway. Zone 1: red, zone 2: orange.
